NADPH peroxidase
Rhea reaction RHEA:15173

Enzyme classification: EC 1.11.1.2, NADPH peroxidase
Equation: H2O2 + NADPH + H(+) = NADP(+) + 2 H2O
Left side:
- H2O2 [hydrogen peroxide]: CHEBI:16240; formula H2O2, charge 0; SMILES OO
- NADPH [NADPH(4−)]: CHEBI:57783; formula C21H26N7O17P3, charge -4; SMILES NC(=O)C1=CN([C@@H]2O[C@H](COP(=O)([O-])OP(=O)([O-])OC[C@H]3O[C@@H](n4cnc5c(N)ncnc54)[C@H](OP(=O)([O-])[O-])[C@@H]3O)[C@@H](O)[C@H]2O)C=CC1
- H(+) [hydron]: CHEBI:15378; formula H, charge 1; SMILES [H+]
Right side:
- NADP(+) [NADP(3−)]: CHEBI:58349; formula C21H25N7O17P3, charge -3; SMILES NC(=O)c1ccc[n+]([C@@H]2O[C@H](COP(=O)([O-])OP(=O)([O-])OC[C@H]3O[C@@H](n4cnc5c(N)ncnc54)[C@H](OP(=O)([O-])[O-])[C@@H]3O)[C@@H](O)[C@H]2O)c1
- 2 x H2O [water]: CHEBI:15377; formula H2O, charge 0; SMILES O
Reaction SMILES (left to right): [H]OO[H].NC(=O)C1=CN([C@@H]2O[C@H](COP(=O)([O-])OP(=O)([O-])OC[C@H]3O[C@@H](N4C=NC5=C4N=CN=C5N)[C@H](OP(=O)([O-])[O-])[C@@H]3O)[C@@H](O)[C@H]2O)C=CC1.[H+]>>NC(=O)C1=CC=C[N+]([C@@H]2O[C@H](COP(=O)([O-])OP(=O)([O-])OC[C@H]3O[C@@H](N4C=NC5=C4N=CN=C5N)[C@H](OP(=O)([O-])[O-])[C@@H]3O)[C@@H](O)[C@H]2O)=C1.[H]O[H].[H]O[H]
Status: approved, chemically balanced.
Gene Ontology function: GO:0050137 NADPH peroxidase activity
Cross-references: MetaCyc NADPH-PEROXIDASE-RXN; KEGG R00113
Specific form of: AH2 + H2O2 = A + 2 H2O (RHEA:30275)

Enzymes curated in Swiss-Prot (6 proteins, 6 organisms):
- Homo sapiens (Human): TXNRD1, Thioredoxin reductase 1, cytoplasmic (Q16881; physiological direction left-to-right; experimental; PMID:10849437)
- Rattus norvegicus (Rat): Txnrd1, Thioredoxin reductase 1, cytoplasmic (O89049; physiological direction left-to-right; experimental; PMID:10849437)
- Bos taurus (Bovine): TXNRD1, Thioredoxin reductase 1, cytoplasmic (O62768; physiological direction left-to-right; by similarity)
- Mus musculus (Mouse): Txnrd1, Thioredoxin reductase 1, cytoplasmic (Q9JMH6; physiological direction left-to-right; by similarity)
- Pongo abelii (Sumatran orangutan) (Pongo pygmaeus abelii): TXNRD1, Thioredoxin reductase 1, cytoplasmic (Q5NVA2; physiological direction left-to-right; by similarity)
- Sus scrofa (Pig): TXNRD1, Thioredoxin reductase 1, cytoplasmic (Q9MYY8; physiological direction left-to-right; by similarity)

Literature: PMID:14927602
